MNXR164295: reaction in the MetaNetX namespace

Reaction: a [corrinoid adenosyltransferase] (MNXM1089719) + adenosylcob(III)alamin (MNXM1104551) = adenosylcob(III)alamin-[corrinoid adenosyltranferase] (MNXM743792)
Not balanced or not checked.

The same reaction in each source database:
- MetaCyc RXN-19366: adenosylcob(III)alamin-[corrinoid adenosyltranferase] => adenosylcobalamin + a [corrinoid adenosyltransferase]
